# DSC2
Organism: Homo sapiens
Protein name: Desmocollin-2

Ligands in cell-cell communication lists:
1. DSG1 (Desmoglein-1): listed by CellPhoneDB v5, ConnectomeDB2025, NicheNet v1; most lists have ligand and receptor the other way round; Adhesion by Desmosome; adhesion-adhesion; predicted; PMID 27298358
2. DSG2 (Desmoglein-2): listed by ConnectomeDB2025, NicheNet v1; most lists have ligand and receptor the other way round; predicted; PMID 27298358
3. DSC2 (Desmocollin-2): listed by ConnectomeDB2025; PMID 21098030
4. DSG3 (Desmoglein-3): listed by ConnectomeDB2025; most lists have ligand and receptor the other way round; PMID 27298358
5. JAG2 (Protein jagged-2): listed by NicheNet v1; predicted
6. PCDH7 (Protocadherin-7): listed by NicheNet v1; predicted